MNXR185635: reaction in the MetaNetX namespace

Reaction: 4alpha-formyl,4beta,14alpha-dimethyl-9beta,19-cyclo-5alpha-ergost-24(24(1))-en-3beta-ol (MNXM726077) + 2 FERRICYTOCHROME-B5 (MNXM726595) + 2 H2O (WATER) = 4alpha-hydroxymethyl,4beta,14alpha-dimethyl-9beta,19-cyclo-5alpha-ergost-24(24(1))-en-3beta-ol (MNXM726088) + 2 FERROCYTOCHROME-B5 (MNXM726613) + O2 (MNXM735438)
Not balanced or not checked.
Compounds:
- 4alpha-formyl,4beta,14alpha-dimethyl-9beta,19-cyclo-5alpha-ergost-24(24(1))-en-3beta-ol (MNXM726077; chebi:142918), C31H50O2, charge 0, SMILES C=C(CC[C@@H](C)[C@H]1CC[C@@]2(C)[C@@H]3CC[C@H]4[C@](C)(C=O)[C@@H](O)CC[C@@]45C[C@@]35CC[C@]12C)C(C)C
- FERRICYTOCHROME-B5 (MNXM726595; seedM:cpd27029), C34H30FeN4O4*, charge -1, SMILES [*][Fe-]123N4C5=CC6=C(C=C)C(C)=C(C=C7C(C)=C(CCC(=O)[O-])C(=[N+]71)[CH+]C1=C(CCC(=O)[O-])C(C)=C(C=C4C(C=C)=C5C)N12)N63
- H2O (WATER; mnx:WATER), H2O, charge 0, SMILES [H]O[H]
- 4alpha-hydroxymethyl,4beta,14alpha-dimethyl-9beta,19-cyclo-5alpha-ergost-24(24(1))-en-3beta-ol (MNXM726088; chebi:142917), C31H52O2, charge 0, SMILES C=C(CC[C@@H](C)[C@H]1CC[C@@]2(C)[C@@H]3CC[C@H]4[C@](C)(CO)[C@@H](O)CC[C@@]45C[C@@]35CC[C@]12C)C(C)C
- FERROCYTOCHROME-B5 (MNXM726613; seedM:cpd27031), C34H30FeN4O4*, charge -2, SMILES [*][Fe-2]123N4C5=CC6=C(C=C)C(C)=C(C=C7C(C)=C(CCC(=O)[O-])C(=[N+]71)[CH+]C1=C(CCC(=O)[O-])C(C)=C(C=C4C(C=C)=C5C)N12)N63
- O2 (MNXM735438; chebi:15379), O2, charge 0, SMILES O=O

The same reaction in each source database:
- ModelSEED rxn44274: O2 + 2 H+ + 4alpha-hydroxymethyl,4beta,14alpha-dimethyl-9beta,19-cyclo-5alpha-ergost-24(241)-en-3beta-ol + 2 FERROCYTOCHROME-B5 = 2 H2O + 4alpha-formyl,4beta,14alpha-dimethyl-9beta,19-cyclo-5alpha-ergost-24(241)-en-3beta-ol + 2 FERRICYTOCHROME-B5
